Ortholog: putative polyketide hydroxylase
KEGG ortholog K14672
Symbol: whiEVIII

## Functional classification
  KEGG Orthology (KO) > Brite Hierarchies > Protein families: metabolism > Polyketide biosynthesis proteins
  Polyketide biosynthesis proteins > Polyketide tailoring proteins > Oxygenase

## Cross-references
  COG: COG0654

## References
  Yu TW and Hopwood DA. Ectopic expression of the Streptomyces coelicolor whiE genes for polyketide spore pigment synthesis and their interaction with the act genes for actinorhodin biosynthesis. Microbiology 141 ( Pt 11):2779-91 (1995) PMID:8535506
